The Cationic Cell-penetrating Peptide, PEP-NJSM (PEP-NJSM) Family (TC 1.U.1)

Transporter Classification Database family. Class 1: Channels/Pores; subclass 1.U: .

The Cationic Cell-penetrating Peptide (CCPP) Family

Cationic cell-penitrating peptides are usually rich in Arg and/or Lys and can penitrate cell membranes with or without assistance from other cellular proteins. For example, cationic cell-penetrating peptide, PEP-NJSM, was identified in human virus proteomes by a screening of charge clusters in protein sequences generating Cell-Penetrating Peptides (CPP) (Mnif et al. 2019). PEP-NJSM was selectively active against Gram-positive Staphylococcus epidermidis as an antibacterial agent with a MIC value of 128 μM compared to the Gram-negative Pseudomonas aeruginosa strain with a MIC value exceeded 512 μM. The selected peptide, RYAKMKRRRRRVARRHRRR, exhibited an anti-biofilm activity at sub-MIC levels. PEP-NJSM prevent ed biofilm formation and increased the mortality of cells inside mature S. epidermidis biofilms and had anti-adherent activity. It showed S. epidermidis inhibition of biofilm formation >84% at a concentration of 256 μM (2 X MIC) and remained active even at a concentration of 4 μM with 32% inhibition. Eradication of an established biofilm was observed at a concentration of 256 μM with 56% biofilm eradication. PEP-NJSM exhibited low hemolytic activity and cytotoxicity against mammalian cells (Mnif et al. 2019). Allolio et al. 2018 argued that the passive CCPP cell penetration mechanism bears analogy to vesicle fusion.

Battogtokh et al. 2018 directly conjugated mitochondrial-targeting moieties to anticancer drugs, antioxidants and sensor molecules. The most widely applied mitochondrial targeting moiety was triphenylphosphonium (TPP), which is a delocalized cationic lipid that readily accumulates and penetrates through the mitochondrial membrane due to the negative mitochondrial membrane potential. Other moieties, including short peptides, dequalinium, guanidine, rhodamine, and F16, are also promising mitochondrial targeting agents. Direct conjugation of mitochondrial targeting moieties to anticancer drugs, antioxidants and sensors resulted in increased cytotoxicity, anti-oxidizing activity and sensing activity, respectively, compared with their non-targeting counterparts, especially in drug-resistant cells.

The abundance of B cell lymphoma gene 2 (Bcl-2) correlates with the resistance of cancer cells to chemotherapeutic agents, but a peptide derived from orphan nuclear receptor Nur77 can convert Bcl-2 from a protector to a killer of cancer cells. Mesoporous silica nanoparticles (MSNs) can deliver small molecule drugs into cells. The effective encapsulation and intracellular delivery of peptides using small pore-sized MSNs has been achieved (Xu et al. 2018). Large-sized pore silica nanoparticles exhibited high Bcl-2-converting peptide-loading efficiency. The peptide inducedthe apoptotic status by penetrating the membranes of mitochondria and then being bound with Bcl-2 to expose the BH3 domain.

CPPs can translocate across lipid bilayers and enter the lumen of a vesicle. Three models for the mechanisms and pathways by which CPPs translocate across lipid bilayers have been suggested (Islam et al. 2018): (A) through pores induced by CPPs, (B) through transient prepores, and (C) via formation of inverted micelles. Both the pathway of translocation and the efficiency of CPP entry depend on the lipid composition of the bilayer and the type of CPP. The interaction of CPPs with bacterial cells sometimes yield strong antimicrobial activities. There are two modes of action: CPPs can induce damage to the plasma membrane and thus increase permeability, or CPPs enter the cytosol of bacterial cells without damaging the plasma membrane. Budagavi et al. 2018 showed that Latarcin 1-derived cell-penetrating peptides have antifungal asctivities as well as cell-penetrating properties in Fusarium solani.